MNXR205797: reaction in the MetaNetX namespace

Reaction: D-glucuronate + (2S)-hesperetin = hesperetin-7-O-glucuronide + H2O
Not balanced or not checked.
Compounds:
- D-glucuronate (MNXM1105765; chebi:58720), C6H9O7, charge -1, SMILES O=C([O-])[C@H]1OC(O)[C@H](O)[C@@H](O)[C@@H]1O
- (2S)-hesperetin (MNXM2681; chebi:28230), C16H14O6, charge 0, SMILES COC1=C(O)C=C([C@@H]2CC(=O)C3=C(C=C(O)C=C3O)O2)C=C1
- hesperetin-7-O-glucuronide (MNXM126440; chebi:177264), C21H22O12, charge 0, SMILES COC1=C(O)C=C(C2COC3=C(O)C=C(OC4OC(C(=O)O)C(O)C(O)C4O)C=C3O2)C=C1
- H2O (WATER; mnx:WATER), H2O, charge 0, SMILES [H]O[H]

The same reaction in each source database:
- VMH HST_7_GLC_GLCAASE: Water + Hesperetin 7-O-Glucuronide (Aglycone Of Hesperidin) => D-glucuronate + Hesperetin
- VMH HST_7_GLC_GLCAASEe: Water + Hesperetin 7-O-Glucuronide (Aglycone Of Hesperidin) => D-glucuronate + Hesperetin
- VMH HST_7_GLC_GLCAASEepp: Water + Hesperetin 7-O-Glucuronide (Aglycone Of Hesperidin) => D-glucuronate + Hesperetin
